Poly(amidoamine)
Mus musculus, Comparative Toxicogenomics Database, MeSH C531249

Poly(amidoamine) analog results in increased expression of mRNA:
- Bdnf, F5, Hmox1, Nkap, Nr0b2, Ptgs2 (PMID 24813635)

Poly(amidoamine) analog results in decreased expression of mRNA:
- Avp, Clec4f, Prl, Serpinb9d, Trpv1 (PMID 24813635)

Poly(amidoamine) analog results in increased secretion of protein:
- Il6, Tnf (PMID 20420846)

Poly(amidoamine) analog affects the expression of mRNA:
- Il1b (PMID 24813635)
